Left side:
- dalbergiodin [dalbergiodin(2−)]: CHEBI:747520; formula C15H8O6, charge -2
- ATP [ATP(4−)]: CHEBI:30616; formula C10H12N5O13P3, charge -4; SMILES Nc1ncnc2c1ncn2[C@@H]1O[C@H](COP(=O)([O-])OP(=O)([O-])OP(=O)([O-])[O-])[C@@H](O)[C@H]1O
- H2O [water]: CHEBI:15377; formula H2O, charge 0; SMILES O
Right side:
- dalbergiodin 4'-O-phosphate [dalbergiodin 4'-O-phosphate(4-)]: CHEBI:747522; formula C15H7O9P, charge -4
- AMP [adenosine 5'-monophosphate(2−)]: CHEBI:456215; formula C10H12N5O7P, charge -2; SMILES Nc1ncnc2c1ncn2[C@@H]1O[C@H](COP(=O)([O-])[O-])[C@@H](O)[C@H]1O
- phosphate [hydrogenphosphate]: CHEBI:43474; formula HO4P, charge -2; SMILES O=P([O-])([O-])O
- 2 x H(+) [hydron]: CHEBI:15378; formula H, charge 1; SMILES [H+]
Status: approved, chemically balanced.

These participants make up RHEA:87975: dalbergiodin + ATP + H2O = dalbergiodin 4'-O-phosphate + AMP + phosphate + 2 H(+)
Comment: Published in: Hsu, C., Tsai, H.Y., Chen, S.D., Chang, C.F. and Su, N.W. Molecular insights into a promiscuous dikinase catalyzing monophosphorylation of structurally diverse natural polyphenols. ACS Catalysis 15 (2025) 13179–13191. DOI:10.1021/acscatal.5c03147
